MNXR170459: reaction in the MetaNetX namespace

Reaction: N-octadecanoyl-1,2-di-(9Z-octadecenoyl)-sn-glycero-3-phosphoethanolamine + H(+) + 2-hexadecanoyl-sn-glycero-3-phosphocholine = 1-octadecanoyl-2-hexadecanoyl-sn-glycero-3-phosphocholine + 1,2-di-(9Z-octadecenoyl)-sn-glycero-3-phosphoethanolamine
Mass and charge balanced.
Compounds:
- N-octadecanoyl-1,2-di-(9Z-octadecenoyl)-sn-glycero-3-phosphoethanolamine (MNXM146743; chebi:85292), C59H111NO9P, charge -1, SMILES CCCCCCCC/C=C\CCCCCCCC(=O)OC[C@H](COP(=O)([O-])OCCNC(=O)CCCCCCCCCCCCCCCCC)OC(=O)CCCCCCC/C=C\CCCCCCCC
- H(+) (MNXM1; mnx:PROTON), H, charge 1, SMILES [H+]
- 2-hexadecanoyl-sn-glycero-3-phosphocholine (MNXM481111; chebi:76078), C24H50NO7P, charge 0, SMILES CCCCCCCCCCCCCCCC(=O)O[C@H](CO)COP(=O)([O-])OCC[N+](C)(C)C
- 1-octadecanoyl-2-hexadecanoyl-sn-glycero-3-phosphocholine (MNXM69527; chebi:75026), C42H84NO8P, charge 0, SMILES CCCCCCCCCCCCCCCCCC(=O)OC[C@H](COP(=O)([O-])OCC[N+](C)(C)C)OC(=O)CCCCCCCCCCCCCCC
- 1,2-di-(9Z-octadecenoyl)-sn-glycero-3-phosphoethanolamine (MNXM737425; chebi:74986), C41H78NO8P, charge 0, SMILES CCCCCCCC/C=C\CCCCCCCC(=O)OC[C@H](COP(=O)([O-])OCC[NH3+])OC(=O)CCCCCCC/C=C\CCCCCCCC

The same reaction in each source database:
- Rhea 55248: 1-octadecanoyl-2-hexadecanoyl-sn-glycero-3-phosphocholine + 1,2-di-(9Z-octadecenoyl)-sn-glycero-3-phosphoethanolamine = N-octadecanoyl-1,2-di-(9Z-octadecenoyl)-sn-glycero-3-phosphoethanolamine + 2-hexadecanoyl-sn-glycero-3-phosphocholine + H(+)
